Regulon: CTRG_06092 regulon
Species: Candida tropicalis MYA 3404
Database: YEASTRACT+
Systematic name: CTRG_06092
Product: uncharacterized protein
Targets: 1 genes: 0 with DNA binding evidence, 1 with expression evidence, 0 with both
Sign: positive means that the factor raises the gene's expression

RT-PCR - wt vs TF mutant (indirect evidence; PMID 29030879). Strain MYA-3404. Condition: Lee's GlcNAc medium (pH 6.8),  25.C. Genes positively regulated (1):
CTRG_03345
